Protein: rgf3
Species: Schizosaccharomyces pombe
Database: Gene Ontology annotations (PomBase)
Regulator gene: SPCC645.06c, RhoGEF for Rho1, Rgf3

Targets (1):
- rho1 (SPAC1F7.04), Rho family GTPase Rho1: target of guanyl-nucleotide exchange factor activity, genetic interaction, PMID 15546915; target of guanyl-nucleotide exchange factor activity, experiment, PMID 25473118
